One subsystem of iS_1188, a genome-scale metabolic model of Shigella flexneri 2a str. 2457T: 22 reactions and 23 genes.

1. Alanyl-tRNA synthetase, EC 6.1.1.7
   L-Alanine + ATP + TRNA(Ala) -> L-Alanyl-tRNA(Ala) + AMP + Diphosphate  (cytosol)
   Genes: alaS [S2911]
   MetaNetX MNXR95701

2. Arginyl-tRNA synthetase, EC 6.1.1.19
   L-Arginine + ATP + TRNA(Arg) -> AMP + L-Arginyl-tRNA(Arg) + Diphosphate  (cytosol)
   Genes: argS [S2007]
   KEGG R03646; MetaNetX MNXR95950

3. Asparaginyl-tRNA synthetase, EC 6.1.1.22
   L-Asparagine + ATP + TRNA Asn -> AMP + L-Asparaginyl-tRNA(Asn) + Diphosphate  (cytosol)
   Genes: asnS [S0991]
   KEGG R03648; MetaNetX MNXR96064

4. Aspartyl-tRNA synthetase, EC 6.1.1.12, 6.1.1.23
   L-Aspartate + ATP + TRNA(Asp) -> AMP + L-Aspartyl-tRNA(Asp) + Diphosphate  (cytosol)
   Genes: aspS [S1942]
   KEGG R05577; MetaNetX MNXR96101

5. Cysteinyl-tRNA synthetase, EC 6.1.1.16, 6.1.1.15
   ATP + L-Cysteine + TRNA(Cys) -> AMP + L-Cysteinyl-tRNA(Cys) + Diphosphate  (cytosol)
   Genes: cysS [S0465]
   KEGG R03650; MetaNetX MNXR97018

6. Glycyl-tRNA synthetase, EC 6.1.1.14
   ATP + Glycine + TRNA(Gly) -> AMP + Glycyl-tRNA(Gly) + Diphosphate  (cytosol)
   Genes: glyS [S4166] and glyQ [S4165]
   KEGG R03654; MetaNetX MNXR100365

7. Histidyl-tRNA synthetase, EC 6.1.1.21
   ATP + L-Histidine + TRNA(His) -> AMP + L-Histidyl-tRNA(His) + Diphosphate  (cytosol)
   Genes: hisS [S2732]
   KEGG R03655; MetaNetX MNXR100643

8. Isoleucyl-tRNA synthetase, EC 6.1.1.5
   ATP + L-Isoleucine + TRNA(Ile) -> AMP + L-Isoleucyl-tRNA(Ile) + Diphosphate  (cytosol)
   Genes: ileS [S0025]
   KEGG R03656; MetaNetX MNXR100820

9. Leucyl-tRNA synthetase, EC 6.1.1.4
   ATP + L-Leucine + TRNA(Leu) -> AMP + L-Leucyl-tRNA(Leu) + Diphosphate  (cytosol)
   Genes: leuS [S0661]
   KEGG R03657; MetaNetX MNXR101053

10. Lysyl-tRNA synthetase, EC 6.1.1.6
   ATP + L-Lysine + TRNA(Lys) -> AMP + L-Lysine-tRNA (Lys) + Diphosphate  (cytosol)
   Genes: lysS [S3075]
   KEGG R03658; MetaNetX MNXR101264

11. Methionyl-tRNA synthetase, EC 6.1.1.10
   ATP + L-Methionine + TRNA(Met) -> AMP + L-Methionyl-tRNA (Met) + Diphosphate  (cytosol)
   Genes: metG [S2303]
   KEGG R03659; MetaNetX MNXR101488

12. Methionyl-tRNA formyltransferase, EC 2.1.2.9
   10-Formyltetrahydrofolate + L-Methionyl-tRNA (Met) -> N-Formylmethionyl-tRNA + H+ + 5,6,7,8-Tetrahydrofolate  (cytosol)
   Genes: fmt [S3544]
   KEGG R03940; MetaNetX MNXR99604

13. Glutaminyl-tRNA synthetase, EC 6.1.1.18
   ATP + L-Glutamine + TRNA(Gln) -> AMP + L-Glutaminyl-tRNA(Gln) + Diphosphate  (cytosol)
   Genes: glnS [S0624]
   KEGG R03652; MetaNetX MNXR100257

14. Phenylalanyl-tRNA synthetase, EC 6.1.1.20
   ATP + L-Phenylalanine + TRNA(Phe) -> AMP + L-Phenylalanyl-tRNA(Phe) + Diphosphate  (cytosol)
   Genes: pheT [S1635] and pheS [S1634]
   KEGG R03660; MetaNetX MNXR102634

15. Prolyl-tRNA synthetase, EC 6.1.1.15
   ATP + L-Proline + TRNA(Pro) -> AMP + Diphosphate + L-Prolyl-tRNA(Pro)  (cytosol)
   Genes: proS [S0187]
   KEGG R03661; MetaNetX MNXR103208

16. Seryl-tRNA synthetase, EC 6.1.1.11
   ATP + L-Serine + TRNA(Ser) -> AMP + Diphosphate + L-Seryl-tRNA(Ser)  (cytosol)
   Genes: serS [S0893]
   KEGG R03662; MetaNetX MNXR104350

17. Seryl-tRNA synthetase (selenocystein), EC 6.1.1.11
   ATP + L-Serine + TRNA(SeCys) -> AMP + Diphosphate + L-Seryl-tRNA(Sec)  (cytosol)
   Genes: serS [S0893]
   MetaNetX MNXR104309

18. Selenocysteine synthase, EC 2.9.1.1
   Selenophosphate + L-Seryl-tRNA(Sec) -> H+ + Phosphate + L-Selenocysteinyl-tRNA(Sec)  (cytosol)
   Genes: selA [S4139]
   KEGG R08219; MetaNetX MNXR104314

19. Threonyl-tRNA synthetase, EC 6.1.1.3
   ATP + L-Threonine + TRNA(Thr) -> AMP + Diphosphate + L-Threonyl-tRNA(Thr)  (cytosol)
   Genes: thrS [S1630]
   KEGG R03663; MetaNetX MNXR104848

20. Tryptophanyl-tRNA synthetase, EC 6.1.1.2
   ATP + TRNA(Trp) + L-Tryptophan -> AMP + Diphosphate + L-Tryptophanyl-tRNA(Trp)  (cytosol)
   Genes: trpS [S4360]
   KEGG R03664; MetaNetX MNXR104948

21. Tyrosyl-tRNA synthetase, EC 6.1.1.1
   ATP + TRNA(Tyr) + L-Tyrosine -> AMP + Diphosphate + L-Tyrosyl-tRNA(Tyr)  (cytosol)
   Genes: tyrS [S1794]
   KEGG R02918; MetaNetX MNXR105001

22. Valyl-tRNA synthetase, EC 6.1.1.9
   ATP + TRNA(Val) + L-Valine -> AMP + Diphosphate + L-Valyl-tRNA(Val)  (cytosol)
   Genes: valS [S4492]
   KEGG R03665; MetaNetX MNXR105186

Subsystem: tRNA Charging